Alginate production outer membrane protein AlgE precursor alginate production protein AlgE (algE, PA3544); also called alg76

Organism: Pseudomonas aeruginosa PAO1
Location: Outer Membrane
General function: alginic acid biosynthetic process, alginic acid biosynthetic process, response to stimulus